GNB5 mutation
KEGG variant 10681v1, Homo sapiens
Type: Loss of function
Gene: GNB5  guanine nucleotide-binding protein subunit beta-5 isoform b

[Variations]
mutations; OmimVar: 604447

[Networks]
Neuroactive ligand signaling (nt06544)

[Diseases]
Lodder-Merla syndrome (H02895)

[References]
Lodder EM et al. GNB5 Mutations Cause an Autosomal-Recessive Multisystem Syndrome with Sinus Bradycardia and Cognitive Disability. Am J Hum Genet 99:704-710 (2016) doi:10.1016/j.ajhg.2016.06.025
